Curated chemical-gene interactions, Comparative Toxicogenomics Database
Organism: Salmo salar

Effects on cell and tissue processes:
- [Dichlorodiphenyl Dichloroethylene affects regulation of nucleotide metabolic process] which results in increased abundance of the compound, in Hepatocytes, Cells, Cultured (PMID 29148584)

Compound: Guanine (MeSH D006147)
